ZNF430: pathway-derived functional interactions
Reactome functional interaction network. Organism: Homo sapiens.

- ZNF430 is acted on by [expression control] NFYB.